MNXR95712: propan-2-ol:NADP+ oxidoreductase

Reaction: H(+) + acetone + NADPH = propan-2-ol + NADP(+)
Mass and charge balanced.
EC numbers: 1.1.1.1 (alcohol dehydrogenase); 1.1.1.184 (carbonyl reductase (NADPH)); 1.1.1.2 (alcohol dehydrogenase (NADP(+))); 1.1.1.80 (isopropanol dehydrogenase (NADP(+)))

The same reaction in each source database:
- BiGG ALCD20y: H+ + Nicotinamide adenine dinucleotide phosphate - reduced + Acetone = Nicotinamide adenine dinucleotide phosphate + 2-Propanol
- KEGG R01550 (propan-2-ol:NADP+ oxidoreductase): Acetone + NADPH + H+ <=> Propan-2-ol + NADP+
- MetaCyc ISOPROPANOL-DEHYDROGENASE-NADP+-RXN: propan-2-ol + NADP+ <= acetone + NADPH + H+
- Rhea 21792: propan-2-ol + NADP(+) = acetone + NADPH + H(+)
- SABIO-RK 1709: H+ + NADPH + Acetone = NADP+ + 2-Propanol
- ModelSEED rxn01130 (Propan-2-ol:NADP+ oxidoreductase; R01550; alcohol dehydrogenase (2-propanol) (NADP); isopropanol dehydrogenase (NADP); isopropanol dehydrogenase (NADP+); propan-2-ol:NADP+ oxidoreductase): NADPH + H+ + Acetone = NADP + 2-Propanol
- VMH ALCD20y: Nicotinamide adenine dinucleotide phosphate + Isopropanol => Nicotinamide adenine dinucleotide phosphate - reduced + h + acetone
